Receptor: ptk7
Organism: Xenopus tropicalis

Ligands in cell-cell communication lists:
1. wnt3a: listed by ConnectomeDB2025; PMID 21772251, 28420671
2. wnt5a: listed by ConnectomeDB2025; PMID 26499793
3. wnt8a: listed by ConnectomeDB2025; PMID 21772251